Data on one enzyme class from the literature (BRENDA)

Natural substrates and products:
- the enzyme SuaI uses N4 methylation of the inner C to protect its recognition sequence (GGCC) from restriction; Sulfolobus acidocaldarius, Sulfolobus acidocaldarius DG185 [Grogan 2003]
- S-adenosyl-L-methionine + DNA containing the recognition sequence GGCC -> S-adenosyl-L-homocysteine + DNA containing the recognition sequence GGmCC; Sulfolobus acidocaldarius, Sulfolobus acidocaldarius DG185 [Grogan 2003]

Function:
- physiological function (the SuaI system uses N4-methylation of the inner C to block cleavage of its recognition site(GGCC), thereby avoiding the creation of G/T mismatches by spontaneous deamination at extremely high temperature); Sulfolobus acidocaldarius [Grogan 2003]

Cloning:
- construction of a suaI deletion mutant, creating a host strain allowing for efficient direct modification of the genome using synthetic oligonucleotides or PCR products without any methylation procedures; Sulfolobus acidocaldarius [Suzuki 2016]

Purification:
- partial; Sulfolobus acidocaldarius [Grogan 2003]

Enzyme: EC 2.1.1.B113: SuaI restriction-modification system.
Protein:
- Sulfolobus acidocaldarius, Sulfolobus acidocaldarius DG185 [Grogan 2003]
- Saci_1976 (Q4J7F1); Sulfolobus acidocaldarius [Suzuki 2016]
Names used:
- Saci_1976 (locus name); Sulfolobus acidocaldarius [Suzuki 2016]
- SuaI; Sulfolobus acidocaldarius [Suzuki 2016]

References:
[Grogan 2003] Grogan, D.W. Cytosine methylation by the SuaI restriction-modification system: implications for genetic fidelity in a hyperthermophilic archaeon (2003), J. Bacteriol., 185, 4657-4661.
[Suzuki 2016] Suzuki, S.; Kurosawa, N. Disruption of the gene encoding restriction endonuclease SuaI and development of a host–vector system for the thermoacidophilic archaeon Sulfolobus acidocaldarius (2016), Extremophiles, 20, 139-148.